Automatic matches of the figure's words to Homo sapiens gene names (unchecked): SMO, VHL, RTRAF

Caption: Foxp3-biding genes in ‘pathway in cancer’. Pathway in cancer is the top 1 pathway in pathway analysis of Foxp3-binding genes in TSCC cells. Positions in red are Foxp3-biding genes. Cancer cell-derived Foxp3 strongly participate in the regulation network of cancer.
Paper: Genome-wide analysis of cancer cell-derived Foxp3 target genes in human tongue squamous cell carcinoma cells. YU-JIE LIANG, et al. Int J Oncol. 2015 May;46(5):1935-1943. PMC4383015, F5
Pathway figure: Foxp3-biding genes in ‘pathway in cancer’
